Avermectin A1b monosaccharide
KEGG compound C11966

Properties
Formula: C41H60O11
Exact mass: 728.4136
Mol weight: 728.91

Reactions
Avermectin A1b aglycone + dTDP-L-oleandrose <=> Avermectin A1b monosaccharide + dTDP (R06498, EC 2.4.1.-)
Avermectin A1b monosaccharide + dTDP-L-oleandrose <=> Avermectin A1b + dTDP (R06499, EC 2.4.1.-)

Pathways
Biosynthesis of 12-, 14- and 16-membered macrolides (map00522)
Metabolic pathways (map01100)
Biosynthesis of secondary metabolites (map01110)

Modules
Avermectin biosynthesis, 2-methylbutanoyl-CoA/isobutyryl-CoA => 6,8a-Seco-6,8a-deoxy-5-oxoavermectin 1a/1b aglycone => avermectin A1a/B1a/A1b/B1b (M00777)

Classification
Lipids > PK  Polyketides > PK04 Macrolides and lactone polyketides

Cross-references
PubChem: 14127
ChEBI: 29527
NIKKAJI: J2.778.607C
